Pathway: glycolysis
Organism: Schwanniomyces occidentalis (Yeast) (Debaryomyces occidentalis)

Class: Carbohydrate degradation

Sub-pathway: D-glyceraldehyde 3-phosphate and glycerone phosphate from D-glucose
Step 1 of 4: Hexokinase, gene HXK, UniProt P50506, EC 2.7.1.1
  a D-hexose + ATP => a D-hexose 6-phosphate + ADP + H(+) [RHEA:22740]
  D-fructose + ATP => D-fructose 6-phosphate + ADP + H(+) [RHEA:16125]
  D-glucose + ATP = D-glucose 6-phosphate + ADP + H(+) [RHEA:17825]
  Evidence for the pathway: by similarity
